Therapeutic potential of apoptosis in post-TBI cognitive impairment
Regulated Cell Death in Traumatic Brain Injury: Investigating Mechanisms Contributing to Cognitive Impairment. Yu Xia, et al. Cells. 2025 Dec;14(23). PMC12690988, F1

Therapeutic potential of apoptosis in post-TBI cognitive impairment. Apoptosis occurs through two main pathways. The intrinsic pathway initiates when BH3-only proteins bind and inhibit Bcl-2, leading to BAX activation, mitochondrial outer membrane permeability (MOMP), cytochrome c release, apoptosome formation, and subsequent activation of caspase-9 and caspase-3. The extrinsic pathway begins with FasL-Fas binding, activating caspase-8, and directly cleaving caspase-3. Pharmacological inhibition strategies include: agents that inhibit caspase-3, upregulate Bcl-2, and downregulate BAX (COG1410 via Akt/CREB/BDNF; PFT-α via p53 inhibition; Edaravone via BDNF/TrkB signaling; ZL006 via nNOS-PSD95 disruption; Azithromycin; Mild hypothermia); targeting caspase-3 inhibition (z-DEVD-fmk; HS38 via ZIPK/DEDD; Hyperbaric Oxygen Therapy); and other multi-target agents (Lupeol, which inhibits caspase-3, downregulates BAX, and reduces cytochrome c release; INO-1001, which inhibits PARP-1/AIF). Together, these strategies reduce neuronal death and cognitive impairment

Text mining of the figure suggests these Homo sapiens genes: FAS, BCL2, BDNF, DEDD, BAX
